MNXR117927: 2-isopropylphenol-3-monooxygenase

Reaction: NADH + H(+) + 2-isopropylphenol + O2 = 3-isopropylcatechol + NAD(+) + H2O
Mass and charge balanced.
Compounds:
- NADH (MNXM10; chebi:57945), C21H27N7O14P2, charge -2, SMILES NC(=O)C1=CN([C@@H]2O[C@H](COP(=O)([O-])OP(=O)([O-])OC[C@H]3O[C@@H](N4C=NC5=C4N=CN=C5N)[C@H](O)[C@@H]3O)[C@@H](O)[C@H]2O)C=CC1
- H(+) (MNXM1; mnx:PROTON), H, charge 1, SMILES [H+]
- 2-isopropylphenol (MNXM35207; chebi:38506), C9H12O, charge 0, SMILES CC(C)C1=CC=CC=C1O
- O2 (MNXM735438; chebi:15379), O2, charge 0, SMILES O=O
- 3-isopropylcatechol (MNXM36571; chebi:28708), C9H12O2, charge 0, SMILES CC(C)C1=C(O)C(O)=CC=C1
- NAD(+) (MNXM8; chebi:57540), C21H26N7O14P2, charge -1, SMILES NC(=O)C1=CC=C[N+]([C@@H]2O[C@H](COP(=O)([O-])OP(=O)([O-])OC[C@H]3O[C@@H](N4C=NC5=C4N=CN=C5N)[C@H](O)[C@@H]3O)[C@@H](O)[C@H]2O)=C1
- H2O (WATER; mnx:WATER), H2O, charge 0, SMILES [H]O[H]
EC numbers: 1.14.13; 1.14.13.-

The same reaction in each source database:
- MetaCyc RXN-13152 (2-isopropylphenol-3-monooxygenase): 2-isopropylphenol + dioxygen + NADH + H+ => 3-isopropylcatechol + H2O + NAD+
- Rhea 63520: 2-isopropylphenol + NADH + O2 + H(+) = 3-isopropylcatechol + NAD(+) + H2O
- ModelSEED rxn23425 (2-isopropylphenol-3-monooxygenase; RXN-13152.c): NADH + O2 + H+ + 1-hydroxy-2-isopropylbenzene = H2O + NAD + 3-Isopropylcatechol
